SNCB (synuclein, beta)
Signalling relations curated in SPIKE. Organism: Homo sapiens.

Downstream: SNCB inhibits (-) TP53 [da Costa 2003, PMID 12867415]
Interacts with: CENPT (Y2H) [PMID 16169070]